MNXR167896: reaction in the MetaNetX namespace

Reaction: 1-hexadecanoyl-sn-glycero-3-phosphocholine (MNXM1107742) + 1-hexadecanoyl-sn-glycero-3-phosphoethanolamine (MNXM32511) = sn-glycerol 3-phosphocholine (MNXM1369256) + 1,2-dihexadecanoyl-sn-glycero-3-phosphoethanolamine (MNXM32178)
Mass and charge balanced.
Compounds:
- 1-hexadecanoyl-sn-glycero-3-phosphocholine (MNXM1107742; chebi:72998), C24H50NO7P, charge 0, SMILES CCCCCCCCCCCCCCCC(=O)OC[C@@H](O)COP(=O)([O-])OCC[N+](C)(C)C
- 1-hexadecanoyl-sn-glycero-3-phosphoethanolamine (MNXM32511; chebi:73004), C21H44NO7P, charge 0, SMILES CCCCCCCCCCCCCCCC(=O)OC[C@@H](O)COP(=O)([O-])OCC[NH3+]
- sn-glycerol 3-phosphocholine (MNXM1369256; chebi:16870), C8H20NO6P, charge 0, SMILES C[N+](C)(C)CCOP(=O)([O-])OC[C@H](O)CO
- 1,2-dihexadecanoyl-sn-glycero-3-phosphoethanolamine (MNXM32178; chebi:73005), C37H74NO8P, charge 0, SMILES CCCCCCCCCCCCCCCC(=O)OC[C@H](COP(=O)([O-])OCC[NH3+])OC(=O)CCCCCCCCCCCCCCC

The same reaction in each source database:
- Rhea 40899: 1-hexadecanoyl-sn-glycero-3-phosphoethanolamine + 1-hexadecanoyl-sn-glycero-3-phosphocholine = 1,2-dihexadecanoyl-sn-glycero-3-phosphoethanolamine + sn-glycerol 3-phosphocholine
